Salvia miltiorrhiza Bunge root in the treatment of myocardial fibrosis: research progress and challenges
Salvia miltiorrhiza Bunge root in the treatment of myocardial fibrosis: research progress and challenges. Qianrong Li, et al. Front Pharmacol. 2025;16(NA). PMC11994599, F9

Mechanism of Salvia miltiorrhiza Bunge in the treatment of MF (① SM inhibitsMFby downregulating TGF-β1, Smad2/3, and their phosphorylation levels; ② SM inhibits MF by downregulating the phosphorylation levels of PI3K, Akt, and mTOR proteins; ③ SM inhibits MF by downregulating the expression of TLR4 and the activation of downstream TAK1 and NF-κB; ④ SM inhibits apoptosis and MF by upregulating the expression of Bax, Caspase-3, Caspase-9, and cytochrome C, and downregulating Bcl-2 protein; ⑤ SM regulates the TIMP-1/MMPs pathway to inhibit MF by downregulating the expression of MMP2 and MMP9, and upregulating TIMP-1 expression; ⑥ SM regulates the Nrf2/HO-1 signaling pathway to inhibit MF by upregulating the expression of antioxidant proteins such as Nrf2 and HO-1)

Candidate Homo sapiens genes, from OCR of the figure and alias matching: TLR4, MYD88, BAX, NOX4
